HOXA3 (homeobox A3)
Homo sapiens, CollecTRI

Content: signed transcription factor to target gene interactions collected from curated and text-mined resources

Targets with no sign in the literature, counted as activated by default (2):
- MMP14 (matrix metallopeptidase 14): ExTRI; PMID 15914537
- GATA2 (GATA binding protein 2): GEREDB; PMID 17708765
